A compound

Properties
* Formula: C9H10O2
* Exact mass: 150.0681
* Mol weight: 150.17

Reactions
* Phenylacetone + NADPH + H+ + Oxygen <=> this compound + NADP+ + H2O (R07201, EC 1.14.13.92)
* Acetyl-CoA + Benzyl alcohol <=> CoA + this compound (R10473, EC 2.3.1.224)

Name of this compound: Benzyl acetate
KEGG compound C15513

Cross-references
* CAS: 140-11-4
* PubChem: 17396505
* ChEBI: 52051
* KNApSAcK: C00035535
* PDB-CCD: J0Z[PDBj]
* J-GLOBAL: J2.950E
